Relations of Homo sapiens INF2 in Comparative Toxicogenomics Database, through Pathway Commons
Gene-to-gene relations here were derived automatically, often by joining two papers through a shared chemical. They need not mean that one gene acts on the other.

INF2 has its expression controlled by INS [PMID 28628672]; NOG [PMID 27188386].
INF2 has its state changed by ADIPOQ [PMID 19081562, 27156127]; AKR1C3 [PMID 19010312, 20036328, 27156127]; BMP15 [PMID 22366471, 27156127]; BMP2 [PMID 23313114, 27156127]; CGA [PMID 19501113, 20378682, 22451503, 27156127]; CGB3 [PMID 8263139, 18191855, 19368227, 20130263, 22429990, 22461451 and 2 more]; CGB5 [PMID 8263139, 18191855, 19368227, 20130263, 22429990, 22461451 and 2 more]; CGB8 [PMID 8263139, 18191855, 19368227, 20130263, 22429990, 22461451 and 2 more]; COMT [PMID 15288375, 27156127]; CXCL8 [PMID 25435355, 28238931]; CYP19A1 [PMID 9435150, 16024248, 16030167, 16054388, 16569475, 21259292 and 4 more]; CYP1A1 [PMID 27156127, 31374317]; CYP2C19 [PMID 9714305, 27156127]; ESR1 [PMID 16061840, 27156127]; ESRRA [PMID 20351196, 27156127]; FGF8 [PMID 27156127]; FGF9 [PMID 22798350, 27156127]; FSHB [PMID 8263139, 17028438, 18535249, 19081562, 19501113, 22067323 and 12 more]; GDF9 [PMID 22366471, 27156127]; HSD17B1 [PMID 16054388, 18855374, 27156127]; HSD17B12 [PMID 16166196, 17280614, 17641292, 27156127]; HSD17B2 [PMID 16054388, 27156127]; HSD17B4 [PMID 16054388, 27156127]; HSD17B7 [PMID 16054388, 27156127]; HSPA1A [PMID 25435355, 31730894].
INF2 has its state changed by IGF1 [PMID 17656051, 19081562, 21239528, 21315524, 22798350, 23152920 and 2 more]; IGF2 [PMID 24055520, 27156127]; LHB [PMID 8263139, 19394185, 23433069, 27156127]; NAMPT [PMID 23315983, 27156127]; OGA; PRL [PMID 2943108, 12650681, 27156127]; SULT1E1 [PMID 27156127]; TGFB1 [PMID 18635743, 27156127]; TNF [PMID 16030167, 27156127].
INF2 is affected by 17beta-estradiol [PMID 27156127]; 2,4,6-tribromophenol [PMID 31675489]; 3-isobutyl-1-methyl-7H-xanthine [PMID 28628672]; 4,4'-sulfonyldiphenol [PMID 28628672, 31945527]; Arsenic [PMID 25304211]; Bisphenol B [PMID 34186270]; FR900359 [PMID 37730182]; N-methyl-4-phenylpyridinium [PMID 24810058]; acrylamide [PMID 32763439]; aflatoxin B1 [PMID 27153756]; all-trans-retinoic acid [PMID 23724009]; aristolochic acid A [PMID 33212167]; avobenzone [PMID 31016361]; benzo[a]pyrene [PMID 19770486, 22228805, 22610609, 25435355, 30157460, 32234424]; benzo[a]pyrene diol epoxide I [PMID 19150397]; bis(2-ethylhexyl) phthalate [PMID 31163220]; bisphenol A [PMID 28628672]; bisphenol F [PMID 28628672, 34186270]; butanal [PMID 26079696]; cadmium atom [PMID 35301059]; caffeine [PMID 35688186]; chromium(6+) [PMID 30690063]; copper(II) sulfate [PMID 19549813]; coumarin [PMID 35688186]; crocidolite asbestos [PMID 18687144].
INF2 is affected by dexamethasone [PMID 28628672]; diazinon [PMID 22964155]; dorsomorphin [PMID 27188386]; entinostat [PMID 26272509, 27188386]; enzyme inhibitor [PMID 23301498]; formaldehyde [PMID 23649840]; fulvestrant [PMID 31601247]; indometacin [PMID 28628672]; ivermectin [PMID 32959892]; mercury dibromide [PMID 26272509, 27188386]; methylmercury chloride [PMID 28001369]; panobinostat [PMID 26272509, 27188386]; pentanal [PMID 26079696]; phenylmercury acetate [PMID 26272509, 27188386]; rotenone [PMID 29955902]; silicon dioxide [PMID 25895662]; sunitinib [PMID 31533062]; temozolomide [PMID 31758290]; valproic acid [PMID 24935251, 26272509, 27188386, 28001369].
INF2 is in a complex with ESR1.